Reaction: phylloquinone + [Reduced NADPH---hemoprotein reductase] + O2 = omega-Hydroxyphylloquinone + [Oxidized NADPH---hemoprotein reductase] + H2O
Not balanced or not checked.

The same reaction in each source database:
- KEGG: Phylloquinone + [Reduced NADPH---hemoprotein reductase] + Oxygen <=> omega-Hydroxyphylloquinone + [Oxidized NADPH---hemoprotein reductase] + H2O

Names: phylloquinone,[reduced NADPH---hemoprotein reductase]:oxygen oxidoreductase (omega-hydroxyphylloquinone forming); phylloquinone omega-hydroxylase
EC numbers: 1.14.14.78 (phylloquinone omega-hydroxylase)
Source identifiers: KEGG R10728
MetaNetX MNXR150907
